Relations of Homo sapiens ACTL6B in Comparative Toxicogenomics Database, through Pathway Commons
This database curates links between chemicals and genes. Its gene-to-gene pairs are inferred by rule, often only because both genes are linked to the same chemical, so the cited papers may not show a direct effect.

ACTL6B has its expression controlled by NOG [PMID 27188386].
ACTL6B is affected by Aflatoxin B2 alpha [PMID 30157460]; Arsenic Trioxide [PMID 20458559]; Resveratrol [PMID 23557933]; acrylamide [PMID 32763439]; aflatoxin B1 [PMID 30157460]; all-trans-retinoic acid [PMID 22906706]; benzo[a]pyrene [PMID 27901495, 30157460]; benzo[e]pyrene [PMID 30157460]; caffeine [PMID 31195006]; dorsomorphin [PMID 27188386]; entinostat [PMID 26272509, 27188386]; ethylparaben [PMID 37690743]; methapyrilene [PMID 30157460]; toluene [PMID 26717081]; valproic acid [PMID 29154799].